TAF13 (Homo sapiens): relations recorded in Comparative Toxicogenomics Database
Pathway Commons computed the links between genes from records about chemicals. Many just mean that two genes share a chemical or a treatment in the cited papers.

TAF13 has its expression controlled by INS [PMID 28628672]; NOG [PMID 27188386]; PPARA [PMID 19710929].
TAF13 is affected by 17beta-estradiol [PMID 22574217, 31614463]; 3-isobutyl-1-methyl-7H-xanthine [PMID 28628672]; 4,4'-sulfonyldiphenol [PMID 28628672]; Aflatoxin B2 alpha [PMID 30157460]; CGP 52608 [PMID 28238834]; Copper [PMID 20971185, 24690739]; N(alpha)-methyl-L-tryptophan [PMID 31054353]; aflatoxin M1 [PMID 30928695]; amphotericin B [PMID 28534445]; avobenzone [PMID 31016361]; benzo[a]pyrene [PMID 20106945, 21632981, 22228805, 22316170, 27901495]; bisphenol A [PMID 28628672, 29275510, 30903817]; bisphenol F [PMID 28628672]; copper(II) oxide [PMID 22077320]; copper(II) sulfate [PMID 19549813]; cyclosporin A [PMID 20106945, 25562108]; dexamethasone [PMID 28628672]; disulfiram [PMID 24690739]; dorsomorphin [PMID 27188386]; indometacin [PMID 28628672]; methylmercury chloride [PMID 28001369]; phenobarbital [PMID 19159669]; phenylmercury acetate [PMID 26272509, 27188386]; pirinixic acid [PMID 19710929]; polychlorobiphenyl [PMID 21334430].
TAF13 is affected by urethane [PMID 28818685]; valproic acid [PMID 28001369].
TAF13 is in a complex with RORA.